MNXR190332: 1-Hexadecanoyl-sn-glycerol-3-phosphate O-acyltransferase (C16:0) (CoA Substrate)

Reaction: hexadecanoyl-CoA + 1-hexadecanoyl-sn-glycero-3-phosphate = CoA + 1,2-dihexadecanoyl-sn-glycero-3-phosphate
Mass and charge balanced.
Compounds:
- hexadecanoyl-CoA (MNXM1106160; chebi:57379), C37H62N7O17P3S, charge -4, SMILES CCCCCCCCCCCCCCCC(=O)SCCNC(=O)CCNC(=O)[C@H](O)C(C)(C)COP(=O)([O-])OP(=O)([O-])OC[C@H]1O[C@@H](N2C=NC3=C2N=CN=C3N)[C@H](O)[C@@H]1OP(=O)([O-])[O-]
- 1-hexadecanoyl-sn-glycero-3-phosphate (MNXM732965; chebi:57518), C19H37O7P, charge -2, SMILES CCCCCCCCCCCCCCCC(=O)OC[C@@H](O)COP(=O)([O-])[O-]
- CoA (MNXM727276; chebi:57287), C21H32N7O16P3S, charge -4, SMILES CC(C)(COP(=O)([O-])OP(=O)([O-])OC[C@H]1O[C@@H](N2C=NC3=C2N=CN=C3N)[C@H](O)[C@@H]1OP(=O)([O-])[O-])[C@@H](O)C(=O)NCCC(=O)NCCS
- 1,2-dihexadecanoyl-sn-glycero-3-phosphate (MNXM731668; chebi:72859), C35H67O8P, charge -2, SMILES CCCCCCCCCCCCCCCC(=O)OC[C@H](COP(=O)([O-])[O-])OC(=O)CCCCCCCCCCCCCCC
EC numbers: 2.3.1.51 (1-acylglycerol-3-phosphate O-acyltransferase)

The same reaction in each source database:
- BiGG AGPATCOA_PALM_PALM_c (1-Hexadecanoyl-sn-glycerol-3-phosphate O-acyltransferase (C16:0) (CoA Substrate)): Coenzyme A + 1,2-dihexadecanoyl-sn-glycerol 3-phosphate = 1-hexadecanoyl-sn-glycerol 3-phosphate + Palmitoyl-CoA (n-C16:0CoA)
- BiGG AGPATCOA_PALM_PALM_m (1-hexadecanoyl-sn-glycerol-3-phosphate O-acyltransferase (16:0)): Coenzyme A + 1,2-dihexadecanoyl-sn-glycerol 3-phosphate = Palmitoyl-CoA (n-C16:0CoA) + 1-hexadecanoyl-sn-glycerol 3-phosphate
- Rhea 35903: 1-hexadecanoyl-sn-glycero-3-phosphate + hexadecanoyl-CoA = 1,2-dihexadecanoyl-sn-glycero-3-phosphate + CoA
- ModelSEED rxn37217 (1-acylglycerolphosphate acyltransferase; 1-acyl-sn-glycero-3-phosphate acyltransferase; 1-acyl-sn-glycerol 3-phosphate acyltransferase; 1-acylglycero-3-phosphate acyltransferase; 1-acylglycerol-3-phosphate O-acyltransferase; 1-acylglycerophosphate acyltransferase; RXN-1623.c.metaexp.1-PALMITOYLGLYCEROL-3-PHOSPHATE_CPD0-1422_PALMITYL-COA; acyl-CoA:1-acyl-sn-glycerol-3-phosphate 2-O-acyltransferase; lysophosphatidic acid-acyltransferase): Palmitoyl-CoA + 1-Palmitoylglycerol 3-phosphate = CoA + dipalmitoyl phosphatidate
- ModelSEED rxn37220 (1-acylglycerolphosphate acyltransferase; 1-acyl-sn-glycero-3-phosphate acyltransferase; 1-acyl-sn-glycerol 3-phosphate acyltransferase; 1-acylglycero-3-phosphate acyltransferase; 1-acylglycerol-3-phosphate O-acyltransferase; 1-acylglycerophosphate acyltransferase; RXN-1623.e.metaexp.1-PALMITOYLGLYCEROL-3-PHOSPHATE_CPD0-1422_PALMITYL-COA; acyl-CoA:1-acyl-sn-glycerol-3-phosphate 2-O-acyltransferase; lysophosphatidic acid-acyltransferase): Palmitoyl-CoA + 1-Palmitoylglycerol 3-phosphate = CoA + dipalmitoyl phosphatidate
- ModelSEED rxn37223 (1-acylglycerolphosphate acyltransferase; 1-acyl-sn-glycero-3-phosphate acyltransferase; 1-acyl-sn-glycerol 3-phosphate acyltransferase; 1-acylglycero-3-phosphate acyltransferase; 1-acylglycerol-3-phosphate O-acyltransferase; 1-acylglycerophosphate acyltransferase; RXN-1623.p.metaexp.1-PALMITOYLGLYCEROL-3-PHOSPHATE_CPD0-1422_PALMITYL-COA; acyl-CoA:1-acyl-sn-glycerol-3-phosphate 2-O-acyltransferase; lysophosphatidic acid-acyltransferase): Palmitoyl-CoA + 1-Palmitoylglycerol 3-phosphate = CoA + dipalmitoyl phosphatidate
- ModelSEED rxn37226 (1-acylglycerolphosphate acyltransferase; 1-acyl-sn-glycero-3-phosphate acyltransferase; 1-acyl-sn-glycerol 3-phosphate acyltransferase; 1-acylglycero-3-phosphate acyltransferase; 1-acylglycerol-3-phosphate O-acyltransferase; 1-acylglycerophosphate acyltransferase; RXN-1623.r.metaexp.1-PALMITOYLGLYCEROL-3-PHOSPHATE_CPD0-1422_PALMITYL-COA; acyl-CoA:1-acyl-sn-glycerol-3-phosphate 2-O-acyltransferase; lysophosphatidic acid-acyltransferase): Palmitoyl-CoA + 1-Palmitoylglycerol 3-phosphate = CoA + dipalmitoyl phosphatidate
- ModelSEED rxn37229 (1-acylglycerolphosphate acyltransferase; 1-acyl-sn-glycero-3-phosphate acyltransferase; 1-acyl-sn-glycerol 3-phosphate acyltransferase; 1-acylglycero-3-phosphate acyltransferase; 1-acylglycerol-3-phosphate O-acyltransferase; 1-acylglycerophosphate acyltransferase; RXN-1623.v.metaexp.1-PALMITOYLGLYCEROL-3-PHOSPHATE_CPD0-1422_PALMITYL-COA; acyl-CoA:1-acyl-sn-glycerol-3-phosphate 2-O-acyltransferase; lysophosphatidic acid-acyltransferase): Palmitoyl-CoA + 1-Palmitoylglycerol 3-phosphate = CoA + dipalmitoyl phosphatidate
- VMH ACOAAGPAT160: Palmitoyl-CoA (n-C16:0CoA) + 1-hexadecanoyl-sn-glycerol 3-phosphate => Coenzyme A + 1,2-dihexadecanoyl-sn-glycerol 3-phosphate
